# inositol-phosphate transport system permease protein
KEGG ortholog K17239
Symbol: inoG

Pathways
- ABC transporters (map02010)
